# platelet derived growth factor C/D
KEGG ortholog K05450
Symbol: PDGFC_D

Pathways
- EGFR tyrosine kinase inhibitor resistance (map01521)
- MAPK signaling pathway (map04010)
- Ras signaling pathway (map04014)
- Rap1 signaling pathway (map04015)
- Calcium signaling pathway (map04020)
- Phospholipase D signaling pathway (map04072)
- PI3K-Akt signaling pathway (map04151)
- Focal adhesion (map04510)
- Integrin signaling (map04518)
- Gap junction (map04540)
- Regulation of actin cytoskeleton (map04810)
- Prostate cancer (map05215)
- Melanoma (map05218)
- Choline metabolism in cancer (map05231)

Functional classification
- KEGG Orthology (KO) > Brite Hierarchies > Protein families: signaling and cellular processes > Cytokines and neuropeptides
- Cytokines and neuropeptides > Cytokines > Growth factors (RTK binding)

Genes in model organisms
- Homo sapiens (human): PDGFC, PDGFD
- Mus musculus (house mouse): Pdgfc, Pdgfd
- Rattus norvegicus (rat): Pdgfd, Pdgfc
- Danio rerio (zebrafish): pdgfd, pdgfc

Cross-references
- GO: 0005161

References
- Tsai YJ et al. Identification of a novel platelet-derived growth factor-like gene, fallotein, in the human reproductive tract. Biochim Biophys Acta 1492:196-202 (2000) doi:10.1016/S0167-4781(00)00066-X
- Fang L et al. PDGF C is a selective alpha platelet-derived growth factor receptor agonist that is highly expressed in platelet alpha granules and vascular smooth muscle. Arterioscler Thromb Vasc Biol 24:787-92 (2004) doi:10.1161/01.ATV.0000120785.82268.8b
